MNXR142714: Cyclic pyranopterin monophosphate synthase

Reaction: GTP + H2O = cyclic pyranopterin phosphate + diphosphate
Not balanced or not checked.
Compounds:
- GTP (MNXM1103553; chebi:37565), C10H12N5O14P3, charge -4, SMILES NC1=NC2=C(N=CN2[C@@H]2O[C@H](COP(=O)([O-])OP(=O)([O-])OP(=O)([O-])[O-])[C@@H](O)[C@H]2O)C(=O)N1
- H2O (WATER; mnx:WATER), H2O, charge 0, SMILES [H]O[H]
- cyclic pyranopterin phosphate (MNXM1107741; metacycM:PRECURSOR-Z), C10H11N5O7P, charge -1, SMILES NC1=NC2=C(N[C@H]3C(=O)C4OP(=O)([O-])OCC4O[C@H]3N2)C(=O)N1
- diphosphate (MNXM11; chebi:33019), HO7P2, charge -3, SMILES [H]OP(=O)([O-])OP(=O)([O-])[O-]
EC numbers: 4.1.99.18 (Transferred entry: 4.1.99.22 and 4.6.1.17)

The same reaction in each source database:
- BiGG CPMPS (Cyclic pyranopterin monophosphate synthase): Cyclic pyranopterin monophosphate + Diphosphate = GTP C10H12N5O14P3 + H2O H2O
